# Collagen type VIII trimer variant 3
Organism: Homo sapiens
Complex Portal accession: CPX-1747
Also called: Type VIII collagen variant 3
Assembly: Homotrimer

Type VIII collagens are the major component of the basement membrane of the corneal endothelium (Descemet's membranes).

Properties: Triple-helices consisting of about 1000 amino acids per chain forming a coiled coil structure. Each polypeptide forms a left-handed helix in which every third residue, glycine, comes into the centre of the superhelix. This is a non-fibrillar collagen which forms hexagonal lattice sheets.

Gene Ontology: collagen type VIII trimer (GO:0005591); extracellular matrix structural constituent (GO:0005201); basement membrane assembly (GO:0070831)

Components:
1. COL8A2 (Collagen alpha-2(VIII) chain, UniProt P25067), 3 copies

Evidence: biological system reconstruction evidence based on inference from background scientific knowledge used in manual assertion (ECO:0005547)
References: PMID 1916105, PMID 17876790, PMID 29853175